Pathway: lipid IV(A) biosynthesis
Organism: Proteus mirabilis (strain HI4320)

Class: Glycolipid biosynthesis

Sub-pathway: lipid IV(A) from (3R)-3-hydroxytetradecanoyl-[acyl-carrier-protein] and UDP-N-acetyl-alpha-D-glucosamine
Step 1 of 6: Acyl-[acyl-carrier-protein]--UDP-N-acetylglucosamine O-acyltransferase, gene lpxA (PMI2273), UniProt B4F258, EC 2.3.1.129
  a (3R)-hydroxyacyl-[ACP] + UDP-N-acetyl-alpha-D-glucosamine = a UDP-3-O-[(3R)-3-hydroxyacyl]-N-acetyl-alpha-D-glucosamine + holo-[ACP] [RHEA:67812]
  Location: Cytoplasm
  Function: Involved in the biosynthesis of lipid A, a phosphorylated glycolipid that anchors the lipopolysaccharide to the outer membrane of the cell.
  Evidence for the pathway: by sequence model
Step 2 of 6: UDP-3-O-acyl-N-acetylglucosamine deacetylase, gene lpxC (PMI2064), UniProt B4F105, EC 3.5.1.108
  a UDP-3-O-[(3R)-3-hydroxyacyl]-N-acetyl-alpha-D-glucosamine + H2O = a UDP-3-O-[(3R)-3-hydroxyacyl]-alpha-D-glucosamine + acetate [RHEA:67816]
  Cofactors: Zn(2+)
  Evidence for the pathway: by sequence model
Step 4 of 6: UDP-2,3-diacylglucosamine hydrolase, gene lpxH (PMI2160), UniProt B4F1M8, EC 3.6.1.54
  UDP-2-N,3-O-bis[(3R)-3-hydroxytetradecanoyl]-alpha-D-glucosamine + H2O = 2-N,3-O-bis[(3R)-3-hydroxytetradecanoyl]-alpha-D-glucosaminyl 1-phosphate + UMP + 2 H(+) [RHEA:25213]
  Cofactors: Mn(2+)
  Location: Cell inner membrane; Peripheral membrane protein; Cytoplasmic side
  Function: Hydrolyzes the pyrophosphate bond of UDP-2,3-diacylglucosamine to yield 2,3-diacylglucosamine 1-phosphate (lipid X) and UMP by catalyzing the attack of water at the alpha-P atom. Involved in the biosynthesis of lipid A, a phosphorylated glycolipid that anchors the lipopolysaccharide to the outer membrane of the cell.
  Evidence for the pathway: by sequence model
Step 6 of 6: Tetraacyldisaccharide 4'-kinase, gene lpxK (PMI0719), UniProt B4ET31, EC 2.7.1.130
  a lipid A disaccharide + ATP = a lipid IVA + ADP + H(+) [RHEA:67840]
  Function: Transfers the gamma-phosphate of ATP to the 4'-position of a tetraacyldisaccharide 1-phosphate intermediate (termed DS-1-P) to form tetraacyldisaccharide 1,4'-bis-phosphate (lipid IVA).
  Evidence for the pathway: by sequence model
